# CDP-diacylglycerol--inositol 3-phosphatidyltransferase
KEGG ortholog K00999
Symbol: CDIPT
EC: 2.7.8.11

[Reactions catalysed]
CDP-diacylglycerol + myo-Inositol <=> CMP + 1-Phosphatidyl-D-myo-inositol (R01802)

[Pathways]
Inositol phosphate metabolism (map00562)
Glycerophospholipid metabolism (map00564)
Metabolic pathways (map01100)
Phosphatidylinositol signaling system (map04070)

[Functional classification]
Enzymes > 2. Transferases > 2.7  Transferring phosphorus-containing groups > 2.7.8  Transferases for other substituted phosphate groups > 2.7.8.11  CDP-diacylglycerol---inositol 3-phosphatidyltransferase

[Genes in model organisms]
Homo sapiens (human): CDIPT
Mus musculus (house mouse): Cdipt
Drosophila melanogaster (fruit fly): Pis
Caenorhabditis elegans (nematode): pisy-1
Saccharomyces cerevisiae (budding yeast): PIS1
Arabidopsis thaliana (thale cress): PIS1, PIS2
Rattus norvegicus (rat): Cdipt
Danio rerio (zebrafish): cdipt
Schizosaccharomyces pombe (fission yeast): pis1
Oryza sativa japonica (Japanese rice): 4328140, 4341084

[Cross-references]
GO: 0003881

[References]
Lykidis A et al. The role of CDP-diacylglycerol synthetase and phosphatidylinositol synthase activity levels in the regulation of cellular phosphatidylinositol content. J Biol Chem 272:33402-9 (1997) PMID:9407135
